MNXR160383: Formation of 1-Eicosadienoylglycerophosphocholine (Delta 11, 14) by Phospholipase A2

Reaction: phosphatidylcholine(1+) (MNXM726687) + H2O (WATER) = R total 2 position (MNXM739609) + 1-Eicosadienoylglycerophosphocholine (Delta 11,14) (MNXM744809)
Not balanced or not checked.
Compounds:
- phosphatidylcholine(1+) (MNXM726687; chebi:49183), C10H19NO8P*2, charge 1, SMILES [*]C(=O)OCC(COP(=O)(O)OCC[N+](C)(C)C)OC([*])=O
- H2O (WATER; mnx:WATER), H2O, charge 0, SMILES [H]O[H]
- R total 2 position (MNXM739609; biggM:Rtotal2), CO2*, charge -1, SMILES [*]C(=O)[O-]
- 1-Eicosadienoylglycerophosphocholine (Delta 11,14) (MNXM744809; biggM:pcholeic_hs), C28H55NO7P, charge 1, SMILES CCCCC/C=C\C/C=C\CCCCCCCCCC(=O)OCC(O)COP(=O)(O)OCC[N+](C)(C)C

The same reaction in each source database:
- BiGG PCHOLDEIC_HSPLA2 (Formation of 1-Eicosadienoylglycerophosphocholine (Delta 11, 14) by Phospholipase A2): H+ + R total 2 position + 1-Eicosadienoylglycerophosphocholine (Delta 11,14) = H2O H2O + Phosphatidylcholine (homo sapiens)
